OptFlux repository model iOD907: Tyrosine metabolism
Organism: Kluyveromyces lactis NRRL Y-1140
22 reactions and 11 genes.

- C00003 NAD+ + C05576 3,4-Dihydroxyphenylethyleneglycol ⇌ C05577 3,4-Dihydroxymandelaldehyde + C00004 NADH + C00080 H+ in the cytoplasmic. R04880 C3 (3,4-Dihydroxyphenylethyleneglycol+NAD+<=>3,4-Dihydroxymandelaldehyde+NADH+H+) (EC 1.1.1.1), encoded by ADH1_KLLA0F21010g or ADH2_KLLA0F18260g or ADH3_KLLA0B09064g or ADH4_KLLA0F13530g or ADH4_KLULA_KLLA0C19382g or ADH_KLULA_KLLA0B00451g or SFA1A_KLULA_KLLA0D12342g or SFA1B_KLULA_KLLA0D19929g. KEGG R04880.
- C00001 H2O + C00003 NAD+ + C05583 3-Methoxy-4-hydroxyphenylglycolaldehyde ⇌ C05584 3-Methoxy-4-hydroxymandelate + C00004 NADH + C00080 H+ in the cytoplasmic. R04891 C3 (3-Methoxy-4-hydroxyphenylglycolaldehyde+NAD++H2O<=>3-Methoxy-4-hydroxymandelate+NADH+H+) (EC 1.2.1.5), encoded by ALD4_KLULA_KLLA0F00440g or ALD5_KLULA_KLLA0C07777g. KEGG R04891.
- C05581 3-Methoxy-4-hydroxyphenylacetaldehyde + C00001 H2O + C00003 NAD+ ⇌ C00004 NADH + C05582 Homovanillate + C00080 H+ in the cytoplasmic. R04888 C3 (3-Methoxy-4-hydroxyphenylacetaldehyde+NAD++H2O<=>Homovanillate+NADH+H+) (EC 1.2.1.5), encoded by ALD4_KLULA_KLLA0F00440g or ALD5_KLULA_KLLA0C07777g. KEGG R04888.
- C00001 H2O + C00003 NAD+ + C05577 3,4-Dihydroxymandelaldehyde ⇌ C00004 NADH + C05580 3,4-Dihydroxymandelate + C00080 H+ in the cytoplasmic. R04882 C3 (3,4-Dihydroxymandelaldehyde+NAD++H2O<=>3,4-Dihydroxymandelate+NADH+H+) (EC 1.2.1.5), encoded by ALD4_KLULA_KLLA0F00440g or ALD5_KLULA_KLLA0C07777g. KEGG R04882.
- C00001 H2O + C00003 NAD+ + C03765 4-Hydroxyphenylacetaldehyde ⇌ C00004 NADH + C00642 4-Hydroxyphenylacetate + C00080 H+ in the cytoplasmic. R02695 C3 (4-Hydroxyphenylacetaldehyde+NAD++H2O<=>4-Hydroxyphenylacetate+NADH+H+) (EC 1.2.1.29, 1.2.1.5, 1.2.1.53), encoded by ALD4_KLULA_KLLA0F00440g or ALD5_KLULA_KLLA0C07777g. KEGG R02695.
- C00001 H2O + C04043 3,4-Dihydroxyphenylacetaldehyde + C00003 NAD+ ⇌ C01161 3,4-Dihydroxyphenylacetate + C00004 NADH + C00080 H+ in the cytoplasmic. R03300 C3 (3,4-Dihydroxyphenylacetaldehyde+NAD++H2O<=>3,4-Dihydroxyphenylacetate+NADH+H+) (EC 1.2.1.29, 1.2.1.5), encoded by ALD4_KLULA_KLLA0F00440g or ALD5_KLULA_KLLA0C07777g. KEGG R03300.
- C00001 H2O + C05583 3-Methoxy-4-hydroxyphenylglycolaldehyde + C00006 NADP+ ⇌ C05584 3-Methoxy-4-hydroxymandelate + C00005 NADPH + C00080 H+ in the cytoplasmic. R04892 C3 (3-Methoxy-4-hydroxyphenylglycolaldehyde+NADP++H2O<=>3-Methoxy-4-hydroxymandelate+NADPH+H+) (EC 1.2.1.5), encoded by ALD4_KLULA_KLLA0F00440g or ALD5_KLULA_KLLA0C07777g. KEGG R04892.
- C00001 H2O + C00006 NADP+ + C05577 3,4-Dihydroxymandelaldehyde ⇌ C05580 3,4-Dihydroxymandelate + C00005 NADPH + C00080 H+ in the cytoplasmic. R04883 C3 (3,4-Dihydroxymandelaldehyde+NADP++H2O<=>3,4-Dihydroxymandelate+NADPH+H+) (EC 1.2.1.5), encoded by ALD4_KLULA_KLLA0F00440g or ALD5_KLULA_KLLA0C07777g. KEGG R04883.
- C00001 H2O + C04043 3,4-Dihydroxyphenylacetaldehyde + C00006 NADP+ ⇌ C01161 3,4-Dihydroxyphenylacetate + C00005 NADPH + C00080 H+ in the cytoplasmic. R03302 C3 (3,4-Dihydroxyphenylacetaldehyde+NADP++H2O<=>3,4-Dihydroxyphenylacetate+NADPH+H+) (EC 1.2.1.5), encoded by ALD4_KLULA_KLLA0F00440g or ALD5_KLULA_KLLA0C07777g. KEGG R03302.
- C00001 H2O + C03765 4-Hydroxyphenylacetaldehyde + C00006 NADP+ ⇌ C00642 4-Hydroxyphenylacetate + C00005 NADPH + C00080 H+ in the cytoplasmic. R02697 C3 (4-Hydroxyphenylacetaldehyde+NADP++H2O<=>4-Hydroxyphenylacetate+NADPH+H+) (EC 1.2.1.5), encoded by ALD4_KLULA_KLLA0F00440g or ALD5_KLULA_KLLA0C07777g. KEGG R02697.
- C05581 3-Methoxy-4-hydroxyphenylacetaldehyde + C00001 H2O + C00006 NADP+ ⇌ C05582 Homovanillate + C00005 NADPH + C00080 H+ in the cytoplasmic. R04889 C3 (3-Methoxy-4-hydroxyphenylacetaldehyde+NADP++H2O<=>Homovanillate+NADPH+H+) (EC 1.2.1.5), encoded by ALD4_KLULA_KLLA0F00440g or ALD5_KLULA_KLLA0C07777g. KEGG R04889.
- C00001 H2O + C05583 3-Methoxy-4-hydroxyphenylglycolaldehyde + C00006 NADP+ ⇌ C05584 3-Methoxy-4-hydroxymandelate + C00005 NADPH + C00080 H+ in the mitochondrial. R04892 C4 (3-Methoxy-4-hydroxyphenylglycolaldehyde+NADP++H2O<=>3-Methoxy-4-hydroxymandelate+NADPH+H+) (EC 1.2.1.5), encoded by ALD4_KLULA_KLLA0F00440g or ALD5_KLULA_KLLA0C07777g. KEGG R04892.
- C00001 H2O + C00003 NAD+ + C05583 3-Methoxy-4-hydroxyphenylglycolaldehyde ⇌ C05584 3-Methoxy-4-hydroxymandelate + C00004 NADH + C00080 H+ in the mitochondrial. R04891 C4 (3-Methoxy-4-hydroxyphenylglycolaldehyde+NAD++H2O<=>3-Methoxy-4-hydroxymandelate+NADH+H+) (EC 1.2.1.5), encoded by ALD4_KLULA_KLLA0F00440g or ALD5_KLULA_KLLA0C07777g. KEGG R04891.
- C00001 H2O + C04043 3,4-Dihydroxyphenylacetaldehyde + C00003 NAD+ ⇌ C01161 3,4-Dihydroxyphenylacetate + C00004 NADH + C00080 H+ in the mitochondrial. R03300 C4 (3,4-Dihydroxyphenylacetaldehyde+NAD++H2O<=>3,4-Dihydroxyphenylacetate+NADH+H+) (EC 1.2.1.5), encoded by ALD4_KLULA_KLLA0F00440g or ALD5_KLULA_KLLA0C07777g. KEGG R03300.
- C00001 H2O + C00003 NAD+ + C03765 4-Hydroxyphenylacetaldehyde ⇌ C00004 NADH + C00642 4-Hydroxyphenylacetate + C00080 H+ in the mitochondrial. R02695 C4 (4-Hydroxyphenylacetaldehyde+NAD++H2O<=>4-Hydroxyphenylacetate+NADH+H+) (EC 1.2.1.5), encoded by ALD4_KLULA_KLLA0F00440g or ALD5_KLULA_KLLA0C07777g. KEGG R02695.
- C05581 3-Methoxy-4-hydroxyphenylacetaldehyde + C00001 H2O + C00003 NAD+ ⇌ C00004 NADH + C05582 Homovanillate + C00080 H+ in the mitochondrial. R04888 C4 (3-Methoxy-4-hydroxyphenylacetaldehyde+NAD++H2O<=>Homovanillate+NADH+H+) (EC 1.2.1.5), encoded by ALD4_KLULA_KLLA0F00440g or ALD5_KLULA_KLLA0C07777g. KEGG R04888.
- C00001 H2O + C00003 NAD+ + C05577 3,4-Dihydroxymandelaldehyde ⇌ C00004 NADH + C05580 3,4-Dihydroxymandelate + C00080 H+ in the mitochondrial. R04882 C4 (3,4-Dihydroxymandelaldehyde+NAD++H2O<=>3,4-Dihydroxymandelate+NADH+H+) (EC 1.2.1.5), encoded by ALD4_KLULA_KLLA0F00440g or ALD5_KLULA_KLLA0C07777g. KEGG R04882.
- C00003 NAD+ + C06044 4-Hydroxyphenylethanol ⇌ C00004 NADH + C00080 H+ + C03765 4-Hydroxyphenylacetaldehyde in the mitochondrial. R04304 C4 (4-Hydroxyphenylethanol+NAD+<=>4-Hydroxyphenylacetaldehyde+NADH+H+) (EC 1.1.1.90), encoded by YP088_KLULA_KLLA0F19360g. KEGG R04304.
- C00001 H2O + C00006 NADP+ + C05577 3,4-Dihydroxymandelaldehyde ⇌ C05580 3,4-Dihydroxymandelate + C00005 NADPH + C00080 H+ in the mitochondrial. R04883 C4 (3,4-Dihydroxymandelaldehyde+NADP++H2O<=>3,4-Dihydroxymandelate+NADPH+H+) (EC 1.2.1.5), encoded by ALD4_KLULA_KLLA0F00440g or ALD5_KLULA_KLLA0C07777g. KEGG R04883.
- C00001 H2O + C04043 3,4-Dihydroxyphenylacetaldehyde + C00006 NADP+ ⇌ C01161 3,4-Dihydroxyphenylacetate + C00005 NADPH + C00080 H+ in the mitochondrial. R03302 C4 (3,4-Dihydroxyphenylacetaldehyde+NADP++H2O<=>3,4-Dihydroxyphenylacetate+NADPH+H+) (EC 1.2.1.5), encoded by ALD4_KLULA_KLLA0F00440g or ALD5_KLULA_KLLA0C07777g. KEGG R03302.
- C00001 H2O + C03765 4-Hydroxyphenylacetaldehyde + C00006 NADP+ ⇌ C00642 4-Hydroxyphenylacetate + C00005 NADPH + C00080 H+ in the mitochondrial. R02697 C4 (4-Hydroxyphenylacetaldehyde+NADP++H2O<=>4-Hydroxyphenylacetate+NADPH+H+) (EC 1.2.1.5), encoded by ALD4_KLULA_KLLA0F00440g or ALD5_KLULA_KLLA0C07777g. KEGG R02697.
- C05581 3-Methoxy-4-hydroxyphenylacetaldehyde + C00001 H2O + C00006 NADP+ ⇌ C05582 Homovanillate + C00005 NADPH + C00080 H+ in the mitochondrial. R04889 C4 (3-Methoxy-4-hydroxyphenylacetaldehyde+NADP++H2O<=>Homovanillate+NADPH+H+) (EC 1.2.1.5), encoded by ALD4_KLULA_KLLA0F00440g or ALD5_KLULA_KLLA0C07777g. KEGG R04889.